The Pore-forming Polyene Macrolide Antibiotic/fungal Agent (PMAA) Family (TC 1.D.20)

Transporter Classification Database family. Class 1: Channels/Pores; subclass 1.D: Non-Ribosomally Synthesized Channels.

Polyene macrolide antifungal agents include amphotericin (see also TC# 1.D.31), nystatin (the two most commonly used agents), natamycin, filipin, etc. (Ng et al., 2003). They bind sterols such as ergosterol, a major component of the fungal cell membrane. When present in sufficient concentrations, they form pores in the membrane that lead to K+ leakage and death of the fungus. Pore-formation is inflluenced by anaesthetics (Efimova et al. 2018). Ergosterol is fairly unique to fungi, so the drugs do not have such catastrophic effects on animals. Cholesterol can replace ergosterol, but it is substantially less effective. In fact, a sterol is not absolutely required for pore formation (Bolard, 1986). The killing effect of Amphotericin B on fungi may be attributable to ergosterol binding instead of pore formation (Gray et al., 2012). In general, sterols (cholesterol and esgosterol) affect membrane binding, partitioning and pore-formation by nystatin (Kristanc et al. 2014). The mechanisms of polyene action at the membrane level have been reviewed, focusing on their pore-forming activities (Kristanc et al. 2019). The disordering of membrane lipids in the presence of benzylamines and piperine plays a decisive role in the regulation of the conductance induced by the antifungal polyene macrolide antibiotic, nystatin (Efimova et al. 2020).

The biosynthesis of several polyene macrolides have been studied (Brautaset et al., 2000). Amphotericin B and other polyene antiobiotics form co-pores with the sterol and allow passage of monovalent ions such as Na+and Cl-+(Gruszecki et al., 2003; Resat and Baginski, 2002). The formation of aqueous pores by amphotericin B (AmB) is at the basis of its fungicidal and leishmanicidal action. However, other types of nonlethal and dose-dependent biphasic effects that have been associated with the AmB action in different cells, including a variety of survival responses, are difficult to reconcile with the formation of a unique type of ion channel by the antibiotic. There is evidence that AmB forms nonaqueous, cation-selective channels at concentrations below the threshold at which aqueous pores are formed. Cohen (2010) provides a summary of the evidence supporting the formation of these channels and aqueous pores by AmB in lipid membranes. The influence of membrane parameters such as thickness fluctuations, the type of sterol present and the existence of sterol-rich specialized lipid raft microdomains in the formation process of such channels is discussed.

Amphotericin B (AmB) forms aqueous pores. Membrane potential and ion permeability measurements were used to demonstrate that AmB can form two types of selective ion channels in human erythrocytes, differing in their interaction with cholesterol. Romero et al. (2009) showed that AmB induced cation efflux (negative membrane polarization) across cholesterol-containing liposomes and erythrocytes at low concentrations (%u2264 1 μM), but reversal of such polarization was observed at concentrations > 1+μM. Cation-selective AmB channels are also formed across sterol-free liposomes, but aqueous pores are only formed at AmB concentrations 10 times greater. The effect of temperature on the AmB-mediated K+ efflux across erythrocytes revealed that the energies of activation for channel formation are negative and positive at AmB concentrations that lead predominantly to the formation of cation-selective channels and aqueous pores, respectively. The two types of AmB channels formed in human erythrocytes differ in their interactions with cholesterol and other membrane components.

The role of membrane components, sterols, phospholipids and sphingolipids in the formation and functioning of ion-permeable nanopores formed by antifungal macrolide antibiotics, amphotericin B, nystatin and filipin in planar lipid bilayers has been studied (Coutinho et al. 2004; Efimova et al. 2014). Dipole modifiers, flavonoids and styryl dyes were used as a tool to study the molecular mechanisms of polyene channel-forming activity. The introduction of dipole modifiers into the membrane bathing solutions changed the conductance of single channels and the steady state transmembrane current induced by polyene antibiotics in the sterol-containing phospholipid-bilayers. The conductance of single amphotericin B channels was found to depend on the dipole potential of the membrane. The experiments with various phospholipids, sterols, and polyenes led to the assumption that the shape of a phospholipid molecule, the presence of double bonds at the positions 7 and 22 of a sterol molecule, the number of conjugated double bonds, and the presence of an amino sugar in the polyene antibiotic molecule are important factors impacting the stability of polyene-lipid complexes forming ion-permeable pores. The channel-forming activity of polyene antibiotics is also affected by the physicochemical properties of polyene-enriched ordered membrane domains (Efimova et al. 2014).